Pathway figure: The Soluble Guanylate Cyclase Activator BAY 58-2667 Protects against Morbidity and Mortality in Endotoxic Shock by Recoupling Organ Systems
Paper: The Soluble Guanylate Cyclase Activator BAY 58-2667 Protects against Morbidity and Mortality in Endotoxic Shock by Recoupling Organ Systems. Benjamin Vandendriessche, et al. PLoS One. 2013;8(8):e72155. PMC3756074, F1
Text mining of the figure suggests these Homo sapiens genes: NOS2, SGCB, NOS3, NT5C2

Caption: NO produced by NOS activates sGC, resulting in the production of cGMP, and subsequent relaxation of VSMCs and inhibition of platelet aggregation and leukocyte adhesion, among others. In turn, cGMP is broken down to GMP by PDE5, which can be inhibited by Sildenafil. ROS can interact at various levels with this pathway, including facilitating the oxidation of the iron in the heme-prosthetic group of sGC. The resulting heme-free sGC (apoGC) is no longer functional and a target for rapid ubiquitin-mediated proteolytic degradation. However, BAY 58-2667 can bind heme-free sGC and reactivate cGMP production independent of NO. BAY 41-2272, on the other hand, can stimulate the activity of functional (reduced-heme) sGC synergistically with NO. Nitrite, a hypoxia selective NO donor, can also be used to stimulate this pathway selectively. No cell specific effects for the compounds or enzymes are assumed, they are shown as such for simplicity only. Arrows indicate binding, interaction or induction; bold arrows indicates increased production; dashed lines indicate an inhibitory effect; bold/underlined text indicates NO/cGMP-mediated effects; ‘apoGC’ = heme-free sGC. Figure was produced using Servier Medical Art.
